MNXR196718: reaction in the MetaNetX namespace

Reaction: deoxyviolaceinate (MNXM1372604) + NAD(P) (MNXM137) + H2O (WATER) = NAD(P)H (MNXM162231) + O2 (MNXM735438) + protodeoxyviolaceinate (MNXM97268)
Not balanced or not checked.
Compounds:
- deoxyviolaceinate (MNXM1372604; seedM:cpd24296), C21H14N3O3, charge -1, SMILES O=C([O-])C1=C(C2C(=O)NC3=CC=CC=C32)C=C(C2=CNC3=CC=CC=C32)N1
- NAD(P) (MNXM137; metacycM:NAD-P-OR-NOP), C21H25N7O14P2*, charge -1, SMILES [*]O[C@@H]1[C@H](O)[C@@H](COP(=O)([O-])OP(=O)([O-])OC[C@H]2O[C@@H]([N+]3=CC=CC(C(N)=O)=C3)[C@H](O)[C@@H]2O)O[C@H]1N1C=NC2=C(N)N=CN=C21
- H2O (WATER; mnx:WATER), H2O, charge 0, SMILES [H]O[H]
- NAD(P)H (MNXM162231; metacycM:NADH-P-OR-NOP), C21H26N7O14P2*, charge -2, SMILES [*]O[C@@H]1[C@H](O)[C@@H](COP(=O)([O-])OP(=O)([O-])OC[C@H]2O[C@@H](N3C=CCC(C(N)=O)=C3)[C@H](O)[C@@H]2O)O[C@H]1N1C=NC2=C1N=CN=C2N
- O2 (MNXM735438; chebi:15379), O2, charge 0, SMILES O=O
- protodeoxyviolaceinate (MNXM97268; chebi:90907), C21H14N3O2, charge -1, SMILES O=C([O-])C1=C(C2=CNC3=C2C=CC=C3)C=C(C2=CNC3=C2C=CC=C3)N1

The same reaction in each source database:
- ModelSEED rxn45413: O2 + H+ + protodeoxyviolaceinate + NADH-P-OR-NOP = H2O + deoxyviolaceinate + NAD-P-OR-NOP
